Category: Phosphoglycerate mutase
Organism: Homo sapiens
Source: UniProt family, family

Members (10):
1. BPGM, PFKFB1, PFKFB2, PFKFB3, PFKFB4, PGAM1, PGAM2, PGAM4, PGAM5, TIGAR